Reaction: Cholic acid 3-sulfate + adenosine 3',5'-bisphosphate = 3'-phosphoadenylyl sulfate + cholate
Not balanced or not checked.

The same reaction in each source database:
- BiGG: H+ + Adenosine 3',5'-bisphosphate + Cholic acid 3-sulfate = 3'-Phosphoadenylyl sulfate + Cholate c

Names: Cholic acid sulfotransferase

Source identifiers: BiGG CASULT
MetaNetX MNXR155044
